Organism: Mus musculus

Receptors in cell-cell communication lists:
Itga1+Itgb1: listed by LIANA mouse consensus
Itga10+Itgb1: listed by LIANA mouse consensus
Itga11+Itgb1: listed by LIANA mouse consensus
Itga2+Itgb1: listed by LIANA mouse consensus

Ligand: Col20a1
Protein name: Collagen alpha-1(XX) chain